Pathways governing the secretion of exosomes from MVBs
Extracellular vesicles: cargo loading, degradation and secretory pathways, and their intersection with autophagy. Jinzhe Ju, et al. Extracell Vesicles Circ Nucl Acids. 2025;6(3). PMC12540057, F5

Pathways governing the secretion of exosomes from MVBs. MVBs can either fuse with the plasma membrane, resulting in the release of ILV as exosomes into the extracellular environment, or fuse with lysosomes for cargo degradation. The exosomal secretion pathway is facilitated by interactions that involve PSEN1, RAB27A, RAB31, and SUMOylated adapter protein SKP1, which promote vesicle trafficking to the plasma membrane. Conversely, lysosomal degradation is controlled by RAB7, RAB2A, and phosphorylated SKP1. The mechanism of microvesicle secretion remains poorly understood. Created in BioRender. Ju, J. (2025) https://BioRender.com/wcsvh0m. MVBs: Multivesicular bodies; ILVs: intraluminal vesicles; PSEN1: presenilin 1; SKP1: S-phase kinase-associated protein 1

Candidate Homo sapiens genes, from OCR of the figure and alias matching: RAB27A, RAB27B, RAB11A, RAB7A, RAB24, SKP1
